A drug

Properties:
* Formula: C14H12ClN3O4S2
* Exact mass: 384.9958
* Mol weight: 385.85

Efficacy:
* Antineoplastic

Name of this drug: Indisulam (USAN/INN)
KEGG drug D04522

Comment:
* Sulfonamide

Cross-references:
* CAS: 165668-41-7
* PubChem: 47206369
* ChEBI: 145431
* PDB-CCD: EF6[PDBj]
* LigandBox: D04522
